A biochemical reaction

Equation
Lacto-N-biose + Orthophosphate <=> alpha-D-Galactose 1-phosphate + N-Acetyl-D-glucosamine

Compounds
  Orthophosphate (C00009, H3PO4)
  N-Acetyl-D-glucosamine (C00140, C8H15NO6)
  alpha-D-Galactose 1-phosphate (C00446, C6H13O9P)
  Lacto-N-biose (C06372, C14H25NO11)

Substrate-product pairs
  N-Acetyl-D-glucosamine / Lacto-N-biose (RC00049)

Name of this reaction: beta-D-galactopyranosyl-(13)-N-acetyl-D-hexosamine:phosphate galactosyltransferase
KEGG reaction R05326

Enzymes
  1,3-beta-galactosyl-N-acetylhexosamine phosphorylase (EC 2.4.1.211)

Comment
  Same as: R06057

Cross-references
  RHEA: 20288
